Eph signaling regulates mitotic spindle orientation: working model
Eph signaling in mitotic spindle orientation: what´s your angle here?. Maribel Franco, et al. Cell Cycle. 2019;18(20):2590-2597. PMC6773237, F3

Eph signaling regulates mitotic spindle orientation: working model. Both a reverse and a forward Eph signaling would be operating between neuroepithelial cells in the Drosophila optic lobe. A forward signaling activates Rok/ROCK, which (1) inhibits PI3K-Akt1 signaling pathway and hence proliferation and (2) phosphorylates and activates myosin II Sqh/RLC. A reverse signaling at the level of SA activates aPKC, which fully activate P-Sqh/P-RLC and this, in turn, impacts on spindle orientation by contributing to the correct cortical localization of intrinsic cue regulators, such as Cno/Afadin, Dlg1, and Mud/NuMA. SA: SubApical region; AJs: Adherens Junctions; BL: Basolateral region. (Adapted from Franco and Carmena, 2019).

Possible Drosophila melanogaster genes, matched automatically to the figure's text: Ne, SA1, sa, Eph, Ephrin, aPKC, cno, sqh, dlg1, mud, Bl, Rok, Rho1
